# The Pore-forming Trypanolytic Apolipoprotein A1 Factor (APOL1) Family (TC 1.C.127)

Transporter Classification Database family. Class 1: Channels/Pores; subclass 1.C: Pore-Forming Toxins (Proteins and Peptides).

The Pore-forming Trypanolytic Apolipoprotein A1 Factor (APOL1) Family

Apolipoprotein L-1 (APOL1), the trypanolytic factor of human serum, can lyse several African trypanosome species including Trypanosoma brucei brucei, but not the human-infective pathogens T. brucei rhodesiense and T. brucei gambiense, which are resistant to lysis by human serum. Lysis follows the uptake of APOL1 into acidic endosomes and is apparently caused by colloid-osmotic swelling due to increased ion permeability of the plasma membrane. Thomson and Finkelstein 2015 demonstrated that nanogram quantities of full-length recombinant APOL1 cause the formation of cation-selective macroscopic conductances in planar lipid bilayers. The conductances are highly sensitive to pH: their induction required acidic pH (pH 5.3), but their magnitude could be increased 3,000-fold upon alkalinization of the milieu (pKa = 7.1). This conductance was attributed to the association of APOL1 with the bilayer at acidic pH, followed by the opening of APOL1-induced cation-selective channels upon pH neutralization. Furthermore, the conductance increase at neutral pH (but not membrane association at acidic pH) was prevented by the interaction of APOL1 with the serum resistance-associated protein, which is produced by T. brucei rhodesiense (Q8T309) and prevents trypanosome lysis by APOL1. Thus, lysis involves endocytic recycling of APOL1 and the formation of cation-selective channels at neutral pH in the parasite plasma membrane (Thomson and Finkelstein 2015).

APOL1 is the channel-forming component necessary for innate immunity. The common human APOL1 variant G0 provides protection against infection with certain Trypanosoma and Leishmania parasite species, but it cannot protect against the trypanosomes responsible for human African trypanosomiasis. Human APOL1 variants G1 and G2 protect against human-infective trypanosomes, but also confer a higher risk of developing chronic kidney disease. Trypanosome-killing activity is dependent on the ability of APOL1 to insert into membranes at acidic pH and form pH-gated cation channels. Coiled-coil binding of the leucine zipper domains of APOL1 is necessary for the open cation channel conformation (Schaub et al. 2021).

This family includes two distantly related sub-families (1.C.127.1, exclusively from animals, with no homologues in other eukaryotes), and subfamily 1.C.127.2 (exclusively from bacteria). Further, these proteins all appear to be distantly related to the pore-forming constituents of TC family 1.C.36, especiallly sub-family 1.C.36.3. Family 1.C.36 includes proteins that form pores in host animal cell plasma membranes in conjunction with Type III protein secretion systems of bacteria. The proposed relationships between these families are not yet fully established but are under investigation (M Saier, preliminary observations).